# conserved hypothetical protein (PA5148); also called yggX

Organism: Pseudomonas aeruginosa PAO1
Location: Unknown
Specific function: iron ion binding